Relations of Homo sapiens LINC03040 in Comparative Toxicogenomics Database, through Pathway Commons

LINC03040 is affected by 2-palmitoylglycerol [PMID 37199045]; BKM120 [PMID 36139627]; Licochalcone B [PMID 33647349]; benzo[a]pyrene [PMID 27901495]; cisplatin [PMID 27594783]; formaldehyde [PMID 23649840]; hydroquinone [PMID 31256213]; methyl methanesulfonate [PMID 23649840]; paracetamol [PMID 22230336]; perfluorooctanoic acid [PMID 36326898]; permethrin [PMID 37047231]; silicon dioxide [PMID 25895662]; sotorasib [PMID 36139627]; trametinib [PMID 36139627]; urethane [PMID 28818685]; zoledronic acid [PMID 24714768].